# opioid
Organism: Homo sapiens
Source: HGNC, functional category of intercellular communication
Parent category: receptor

Members (4):
OPRD1, OPRK1, OPRL1, OPRM1